Pathway: glycerophospholipid metabolism
Organism: Rhodococcus jostii (strain RHA1)

Class: Membrane lipid metabolism

Member: Glycerol-3-phosphate dehydrogenase [NAD(P)+] 1, gene gpsA1 (RHA1_ro02396), UniProt Q0SE35, EC 1.1.1.94
  dihydroxyacetone phosphate + NADH + H(+) => sn-glycerol 3-phosphate + NAD(+) [RHEA:11092]
  dihydroxyacetone phosphate + NADPH + H(+) => sn-glycerol 3-phosphate + NADP(+) [RHEA:11096]
  Location: Cytoplasm
  Function: Catalyzes the reduction of the glycolytic intermediate dihydroxyacetone phosphate (DHAP) to sn-glycerol 3-phosphate (G3P), the key precursor for phospholipid synthesis.
  Evidence for the pathway: by sequence model
Member: Glycerol-3-phosphate dehydrogenase [NAD(P)+] 2, gene gpsA2 (RHA1_ro06505), UniProt Q0S2F8, EC 1.1.1.94
  dihydroxyacetone phosphate + NADH + H(+) => sn-glycerol 3-phosphate + NAD(+) [RHEA:11092]
  dihydroxyacetone phosphate + NADPH + H(+) => sn-glycerol 3-phosphate + NADP(+) [RHEA:11096]
  Location: Cytoplasm
  Function: Catalyzes the reduction of the glycolytic intermediate dihydroxyacetone phosphate (DHAP) to sn-glycerol 3-phosphate (G3P), the key precursor for phospholipid synthesis.
  Evidence for the pathway: by sequence model
